MNXR176334: UDP-galactose-dependent digalactosyldiacylglycerol synthase

Reaction: UDP (MNXM1102128) + H(+) (MNXM1) + 1-18:1-2-18:1-digalactosyldiacylglycerol (MNXM32547) = UDP-alpha-D-galactose (MNXM1104754) + 1-18:1-2-18:1-monogalactosyldiacylglycerol (MNXM32548)
Mass and charge balanced.
Compounds:
- UDP (MNXM1102128; chebi:58223), C9H11N2O12P2, charge -3, SMILES O=C1C=CN([C@@H]2O[C@H](COP(=O)([O-])OP(=O)([O-])[O-])[C@@H](O)[C@H]2O)C(=O)N1
- H(+) (MNXM1; mnx:PROTON), H, charge 1, SMILES [H+]
- 1-18:1-2-18:1-digalactosyldiacylglycerol (MNXM32547; metacycM:CPD-8308), C51H92O15, charge 0, SMILES CCCCCCCC/C=C\CCCCCCCC(=O)OCC(COC1OC(COC2OC(CO)C(O)C(O)C2O)C(O)C(O)C1O)OC(=O)CCCCCCC/C=C\CCCCCCCC
- UDP-alpha-D-galactose (MNXM1104754; chebi:66914), C15H22N2O17P2, charge -2, SMILES O=C1C=CN([C@@H]2O[C@H](COP(=O)([O-])OP(=O)([O-])O[C@H]3O[C@H](CO)[C@H](O)[C@H](O)[C@H]3O)[C@@H](O)[C@H]2O)C(=O)N1
- 1-18:1-2-18:1-monogalactosyldiacylglycerol (MNXM32548; metacycM:CPD-8316), C45H82O10, charge 0, SMILES CCCCCCCC/C=C\CCCCCCCC(=O)OCC(COC1OC(CO)C(O)C(O)C1O)OC(=O)CCCCCCC/C=C\CCCCCCCC
EC numbers: 2.4.1.241 (digalactosyldiacylglycerol synthase)

The same reaction in each source database:
- ModelSEED rxn22698 (UDP-galactose-dependent digalactosyldiacylglycerol synthase; DGD1; DGD2; DGDG synthase (ambiguous); RXN-1225.c.metaexp.CPD-8308_CPD-8316; UDP-galactose-dependent DGDG synthase; UDP-galactose:3-(beta-D-galactosyl)-1,2-diacyl-sn-glycerol 6-alpha-galactosyltransferase; UDP-galactose:MGDG galactosyltransferase; digalactosyldiacylglycerol synthase): UDP-galactose + 1,2-(9Z-octadecenoyl)-3-O-beta-D-galactosyl-sn-glycerol = UDP + 1,2(9Z-octadecenoyl)-3-O-[alpha-D-galactosyl-(1->6)-O-beta-D-galactosyl]-sn-glycerol
- ModelSEED rxn37140 (UDP-galactose-dependent digalactosyldiacylglycerol synthase; DGD1; DGD2; DGDG synthase (ambiguous); RXN-1225.d.metaexp.CPD-8308_CPD-8316; UDP-galactose-dependent DGDG synthase; UDP-galactose:3-(beta-D-galactosyl)-1,2-diacyl-sn-glycerol 6-alpha-galactosyltransferase; UDP-galactose:MGDG galactosyltransferase; digalactosyldiacylglycerol synthase): UDP-galactose + 1,2-(9Z-octadecenoyl)-3-O-beta-D-galactosyl-sn-glycerol = UDP + 1,2(9Z-octadecenoyl)-3-O-[alpha-D-galactosyl-(1->6)-O-beta-D-galactosyl]-sn-glycerol
